KRT85
Organism: Homo sapiens
Identifier: P78386
Protein name: Keratin, type II cuticular Hb5

Regulation collected from pathway and interaction resources:
Binding partners, no direction known: KRT34 [HuRI, IntAct; PMID 32296183]; KRT37 [HuRI, IntAct; PMID 32296183]

Intercellular roles and location: ecm, intracellular